TAP1: innate immunity interactions
Curated in InnateDB. Organism: Homo sapiens.

- HLA-F physically associates withTAP1 (physical association). coimmunoprecipitation, B cell, PMID 11169396
- TAP1 physically associates with B2M (physical association). coimmunoprecipitation, epithelial cell, cervical cancer cell line, PMID 17055437
- TAP1 physically associates with CALR (physical association). coimmunoprecipitation, epithelial cell, cervical cancer cell line, PMID 17055437
- TAP1 physically associates with COPB1 (physical association). unspecified method, B cell, lymphoma cell line, PMID 11884415
- TAP1 physically associates with COPG1 (physical association). unspecified method, B cell, lymphoma cell line, PMID 11884415
- TAP1 physically associates with HLA-A (physical association). coimmunoprecipitation, epithelial cell, cervical cancer cell line, PMID 17055437
- TAP1 physically associates with HLA-A (physical association). unspecified method, B cell, lymphoma cell line, PMID 11884415
- TAP1 physically associates with PDIA2 (physical association). coimmunoprecipitation, epithelial cell, cervical cancer cell line, PMID 17055437
- TAP1 physically associates with PDIA3 (physical association). coimmunoprecipitation, epithelial cell, cervical cancer cell line, PMID 17055437
- TAP1 physically associates with PSMB5 (physical association). two hybrid, PMID 15488952
- TAP1 physically associates with TAP2 (physical association). coimmunoprecipitation, PMID 11133832
- TAP1 physically associates with TAP2 (physical association). coimmunoprecipitation, epithelial cell, cervical cancer cell line, PMID 17055437
- TAP1 physically associates with TAP2 (physical association). protein cross-linking with a bifunctional reagent, lymphoblast, PMID 11381133
- TAP1 physically associates with TAP2 (physical association). unspecified method, PMID 12213826
- TAP1 physically associates with TAPBP (physical association). coimmunoprecipitation, epithelial cell, cervical cancer cell line, PMID 17055437
- TAP1 physically associates with TAPBP (physical association). unspecified method, B cell, lymphoma cell line, PMID 11884415
- TAP1, TAP2 and TAPBP physically associate to form complex (physical association). coimmunoprecipitation, PMID 12213826
- TAP1, TAP2 and TAPBP physically associate to form complex (physical association). coimmunoprecipitation, PMID 16828748